Automatic matches of the figure's words to Homo sapiens gene names (unchecked): TLR4, TBK1, TNF, TRAF2, JAK2, STAT3, MAP2K3, SRF, A2M

Caption: (A-I) Pattern recognition pathway. (A-II) IL-6/IL-1 pathway. Each node represents a protein whose functional class is represented by various shapes (ovals = transcription factors, spiral = kinases, dumbbell = transcription regulators, V shape = cytokine or growth factors, Y shape = transmembrane receptors, circles = others). Direct protein interactions are represented by solid lines, while dashed lines indicate indirect interaction. A red node indicates up regulation of a protein in response to CFT073, while a green node indicates down regulation by CFT073 relative to ΔTcpC.
Paper: Inhibition of TIR Domain Signaling by TcpC: MyD88-Dependent and Independent Effects on Escherichia coli Virulence. Manisha Yadav, et al. PLoS Pathog. 2010 Sep;6(9):e1001120. PMC2944809, F5
Pathway figure: Inhibition of TIR Domain Signaling by TcpC: MyD88-Dependent and Independent Effects on Escherichia coli Virulence
